Data on one enzyme class from the literature (BRENDA) (part 14 of 17)
Reaction: nucleoside triphosphate + RNAn = diphosphate + RNAn+1
Natural substrates and products in Pseudomonas phage phi12: nucleoside triphosphate + RNAn -> diphosphate + RNAn+1 [Ren 2013]
Substrates and products in Pseudomonas phage phi12: template ssRNA accesses the active site through a tunnel. The phi12 P2 conformation does not favor RNA binding [Ren 2013]
Metals and ions in Pseudomonas phage phi12: Mg2+ (required for catalyis) [Ren 2013]; Mn2+ is not required for catalyis [Ren 2013]
Inhibitors (-) in Pseudomonas phage phi12: Ca2+ (inhibits catalyis) [Ren 2013]
Function in Pseudomonas phage phi12: structure of P2, the self-priming RdRp from cystovirus phi12, crystal structure analysis, overview. The tunnel through which template ssRNA accesses the active site is partially occluded by a flexible loop; this feature, along with sub-optimal positioning of other structural elements that prevent the formation of a stable initiation complex, indicate an inactive conformation in crystallo [Ren 2013]; physiological function (P2, an RNA-directed polymerase (RdRp), is the critical component of a four-protein polymerase complex (PX) that includes in addition to P2, the major capsid protein, P1, a packaging NTPase, P4, and an accessory protein, P71. P2 performs the dual tasks of transcription and replication de novo without the use of a primer (i. e. P2 is a self-priming RdRp), and plays a critical role in the cystoviral life cycle) [Ren 2013]
Variants in Pseudomonas phage phi12: temperature sensitivity of a ts-mutant [Ren 2013]
Crystal structure in Pseudomonas phage phi12: enzyme in two crystal forms A and B, method screening, 300 nl of 6-20 mg/ml protein in 50 mM Tris, 100 mM NaCl, and 2 mM DTT, pH 8.0, are mixed with reservoir solution containing 4.0 M sodium formate, 0.2 M magnesium formate, and 20% w/v PEG 3350, in hanging drops at 20°C, or with 4.3 M NaCl, 0.1 M HEPES, and 30 mM tri-glycine in sitting drops at room temperature, X-ray diffraction structure determination and analysis at resolutions of 1.7 A and 2.1 A, respectively. Form A contains Mg2+ bound at a site that deviates from the canonical non-catalytic position seen in form B [Ren 2013]
Cloning in Pseudomonas phage phi12: recombinant enzyme P2 expression in Escherichia coli strain BL21 (DE3) [Ren 2013]
Purification in Pseudomonas phage phi12: recombinant enzyme P2 from Escherichia coli strain BL21 (DE3) by anion exchange chromatography, gel filtration, dialysis, and ultrafiltration [Ren 2013]
Substrates and products in Maize dwarf mosaic virus: nucleoside triphosphate + RNAn -> diphosphate + RNAn+1 [Donofrio 1986]
Metals and ions in Maize dwarf mosaic virus: Mg2+ (maximal activity at 2.8 mM) [Donofrio 1986]
Activators (+) in Maize dwarf mosaic virus: RNA (2-10fold stimulation with the addition of various RNA templates. CCMV and CPMV RNA produces the greatest stimulation. TMV RNA also acts as a template, but with much less efficiency) [Donofrio 1986]; Sodium diethyldithiocarbamate (5 mM, great stimulation of template-dependent activity and to a lesser extent template-independent activity) [Donofrio 1986]
Inhibitors (-) in Maize dwarf mosaic virus: Mg2+ (12.5 mM, replicase activity is reduced by 50%) [Donofrio 1986]; RNase (completely eliminates incorporation) [Donofrio 1986]
Localisation in Maize dwarf mosaic virus: the enzyme is associated with particulate fraction of Zea mays leaf infected with Maize dwarf mosaic virus [Donofrio 1986]
Source tissue in Maize dwarf mosaic virus: leaf of Zea mays infected with Maize dwarf mosaic virus [Donofrio 1986]
Molecular weight in Maize dwarf mosaic virus: 160000 Da (glycerol density gradient sedimentation) [Donofrio 1986]
pH optimum in Maize dwarf mosaic virus: 7.7 [Donofrio 1986]
pH range in Maize dwarf mosaic virus: 6.3-9.7 (pH 6.3: about 45% of maximal activity, pH 9.7: about 35% of maximal activity) [Donofrio 1986]
Natural substrates and products in Gossypium hirsutum: nucleoside triphosphate + RNAn -> diphosphate + RNAn+1 (inducible enzyme) [Zhang 2008]
Substrates and products in Gossypium hirsutum: nucleoside triphosphate + RNAn -> diphosphate + RNAn+1 [Zhang 2008, Gao 2007]
Activators (+) in Gossypium hirsutum: 5-chlorosalicylic acid (2 mM, induction of RdRp gene expression) [Gao 2007]; RdRp is induced by fungal infection of Rhizoctonia solani [Gao 2007]; salicylic acid (2 mM, induction of RdRp gene expression) [Gao 2007]
Molecular weight in Gossypium hirsutum: 127900 Da (calculated from sequence of cDNA) [Gao 2007]
pI in Gossypium hirsutum: 8.06 (calculated from sequence of cDNA) [Gao 2007]
Natural substrates and products in Drosophila melanogaster: D-elp1, corresponding to the largest of the three subunits in the RNA polymerase II core elongator complex, has RNA-dependent RNA polymerase activity. RdRP activity is associated with the amino terminal 96-kD fragment, DELTAC, CDS 1-2528. D-elp1 is a noncanonical RdRP that can synthesize dsRNA from different ssRNA templates using either a primer-dependent or primer-independent initiation mechanism, overview. D-elp1 associates tightly with Dcr-2 [Lipardi 2009]
Function in Drosophila melanogaster: malfunction (D-elp1 depletion inhibits RNAi in S2 cells but does not affect micro RNA function. In D-elp1 null third instar larvae transposon RNA levels are also increased and the corresponding transposon antisense RNAs are reduced) [Lipardi 2009]; physiological function (D-elp1 is required for RNA interference, interacts with Dcr-2 protein, and has a role in transposon suppression, overview. It might be interacting with components of the RISC) [Lipardi 2009]
Localisation in Drosophila melanogaster: cytoplasm [Lipardi 2009]
Source tissue in Drosophila melanogaster: S2 cell [Lipardi 2009]
Variants in Drosophila melanogaster: construction of D-elp1 protein mutants through (1-1252 aa) and the DELTAC (1-843aa) and DELTAN (844-1252 aa) deletions. D-elp1 depletion inhibits RNAi in S2 cells but does not affect micro RNA function. D-elp1 depletion results in increased steady state levels of representative transposon RNAs and a decrease in the corresponding transposon antisense transcripts and endo siRNAs. In D-elp1 null third instar larvae transposon RNA levels are also increased and the corresponding transposon antisense RNAs are reduced [Lipardi 2009]
Cloning in Drosophila melanogaster: expression of FLAG-tagged D-elp1 in Spodoptera frugiperda Sf9 cells using the baculovirus transfection system, and of His-tagged wild-type and mutant enzymes in Escherichia coli. Quantitative RT-PCR analysis for the expression levels of Dcr-2 and D-elp1 RNAs in S2 cells after depletion [Lipardi 2009]
Purification in Drosophila melanogaster: recombinant FLAG-tagged D-elp1 from Spodoptera frugiperda Sf9 cells by affinity chromatography. His-tagged wild-type and mutant enzymes from Escherichia coli by nickel affinity chromatography [Lipardi 2009]
Natural substrates and products in Antheraea mylitta cypovirus 4: nucleoside triphosphate + RNAn -> diphosphate + RNAn+1 [Kundu 2016]
Substrates and products in Antheraea mylitta cypovirus 4: the central polymerase domain (PD) shows nucleotide binding properties, but neither the N-terminal domain (NTD) nor the C-terminal domain (CTD). Isolated PD does not exhibit RdRp activity but this activity can be reconstituted when all three domains are included in the reaction mixture. Molecular dynamics simulation suggests that the isolated PD has increased internal motions in comparison to when it is associated with the NTD and CTD. The motions of the separated PD may lead to the formation of a less accessible RNA template-binding channel and, thus, impair RdRp activity [Kundu 2016]
Function in Antheraea mylitta cypovirus 4: physiological function (segment 2 (S2)-encoded RNA-dependent RNA polymerase (RdRp) helps the virus to propagate its genome in the host cell of the silkworm, Antheraea mylitta) [Kundu 2016]
Variants in Antheraea mylitta cypovirus 4: D682A (site-directed mutagenesis of the central polymerase domain 1 active site residue) [Kundu 2016]; D683A (site-directed mutagenesis of the central polymerase domain 1 active site residue) [Kundu 2016]
Subunits in Antheraea mylitta cypovirus 4: the enzyme has a basic right-handed structure having a palm (residues 520-563, 641-735), thumb (residues 736-879) and fingers (residues 350-519, 564-640) subdomains. The central polymerase domain (PD) shows nucleotide binding properties, but neither the N-terminal domain (NTD) nor the C-terminal domain (CTD). Isolated PD does not exhibit RdRp activity but this activity can be reconstituted when all three domains are included in the reaction mixture. Molecular dynamics simulation suggests that the isolated PD has increased internal motions in comparison to when it is associated with the NTD and CTD. The motions of the separated PD may lead to the formation of a less accessible RNA template-binding channel and, thus, impair RdRp activity [Kundu 2016]
pH optimum in Antheraea mylitta cypovirus 4: 7.5-8 (assay at) [Kundu 2016]
Temperature optimum in Antheraea mylitta cypovirus 4: 25 °C (assay at) [Kundu 2016]
Cloning in Antheraea mylitta cypovirus 4: enzyme RNA and amino acid sequence deermination and analysis, recombinant expression of wild-type and mutant His-tagged enzymes in Escherichia coli strain BL21(DE3), recombinant expression of soluble His6-tagged wild-type in High Five cells via the baculovirus expression system [Kundu 2016]
Purification in Antheraea mylitta cypovirus 4: recombinant wild-type and mutant His-tagged enzymes from Escherichia coli strain BL21(DE3) or recombinant soluble His6-tagged wild-type enzyme from High Five insect cells by nickel affinity chromatgraphy to homogeneity [Kundu 2016]
Natural substrates and products in Norwalk virus: nucleoside triphosphate + RNAn -> diphosphate + RNAn+1 [Garriga 2013]
Substrates and products in Norwalk virus: nucleoside triphosphate + RNAn -> diphosphate + RNAn+1 (rNTP substrate binding structure, multistep model of nucleotide incorporation, overview) [Garriga 2013]
Metals and ions in Norwalk virus: computational study of metal-binding preferences. When he calculated metal hydration energies are used, the proteination energies for the structures indicate that the binding preference for the metal is Cu2+ > Mn2+, Fe2+ > Zn2+ > Ni2+ > Co2+ > Mg2+, Ca2+ [Shaik 2017]
Function in Norwalk virus: overall enzyme structure analysis from crystal structures, PDB IDs 1SH0, 3BSO, and 1SH3. Structure solution of RdRP-RNA-rNTP complexes, conformational changes in the B-loop of RdRP, overview [Garriga 2013]; physiological function (role of motif B loop in allosteric regulation of RNA-dependent RNA polymerization activity, allosteric factors regulating B-loop dynamics) [Garriga 2013]; drug target the enzyme is a key target for the development of antiviral agents against Norwalk virus gastroenteritis Norwalk virus [Shaik 2017]; physiological function the enzyme is essential for replicating the genome of the virus [Shaik 2017]
Subunits in Norwalk virus: enzyme domain structure, structure-function relationship, overview [Garriga 2013]
Crystal structure in Norwalk virus: a complex of Norovirus RNA-dependent RNA polymerase bound to Mn2+ and an RNA primer-template duplex is investigated using X-ray crystallography and hybrid quantum chemical/molecular mechanical simulations. The complex crystallizes in a tetragonal crystal form. The nature of the primer/template duplex binding in the resulting structure indicates that the complex is a closed back-tracked state of the enzyme, in which the 3'-end of the primer occupies the position expected for the postincorporated nucleotide before translocation. Computationally, it is found that the complex can accept a range of divalent metal cations without marked distortions in the active site structure. The highest binding energy is for copper, followed closely by manganese and iron, and then by zinc, nickel, and cobalt [Shaik 2017]
Natural substrates and products in Dictyostelium discoideum: nucleoside triphosphate + RNAn -> diphosphate + RNAn+1 [Wiegand 2014]
Substrates and products in Dictyostelium discoideum: nucleoside triphosphate + RNAn -> diphosphate + RNAn+1 [Iyer 2003]
Function in Dictyostelium discoideum: malfunction (in deletion strains of the RNA-dependent RNA polymerase RrpC, full-length and shorter retrotransposable element DIRS-1 (Dictyostelium intermediate repeat sequence 1) messenger RNAs are strongly enriched, shorter versions of long non-coding RNA in DIRS-1 antisense orientation are also enriched in rrpC- strains. DIRS-1 misregulation in the absence of RrpC leads to retrotransposon mobilization) [Wiegand 2014]; physiological function (the RNA-dependent RNA polymerase RrpC silences the centromeric retrotransposon DIRS-1 post-transcriptionally and is required for the spreading of RNA silencing signals. RrpC is a key player in the silencing of centromeric retrotransposon DIRS-1. RrpC acts at the post-transcriptional level and is involved in spreading of RNA silencing signals, both in the 5' and 3' directions) [Wiegand 2014]
Variants in Dictyostelium discoideum: rrpC gene knockout by gene disruption [Wiegand 2014]
Subunits in Dictyostelium discoideum: evolutionary connection between the catalytic subunits of DNA-dependent RNA polymerases and eukaryotic RNA-dependent RNA polymerases. Eukaryotic RNA-dependent RNA polymerases share the catalytic double psi barel domain, containing a signature metal-coordination motif, with the universally conserved beta-subunit of DNA-dependent RNA polymerase [Iyer 2003]
Cloning in Dictyostelium discoideum: gene rrpC, DNA and amino acid sequence determination and analysis, quantitative real-time PCR expression analysis [Wiegand 2014]
Substrates and products in equine arteritis virus: in vitro, protein nsp9 of equine arteritis virus shows weak de novo polymerase activity on homopolymeric RNA templates. The RNA-synthesizing activities observed in de novo and primer-dependent polymerase and terminal transferase assays cannot be attributed to recombinant EAV nsp9-RdRp. The polymerase assay employing 32P-labeled NTPs is sensitive enough to detect the activity of trace amounts of contaminating T7 RNA polymerase. This polymerase is also able to act on templates lacking the established T7 promoter requirements [Lehmann 2016]
Metals and ions in equine arteritis virus: Mg2+ (required) [Lehmann 2016]; Mn2+ (essentially required for catalytic activity) [Lehmann 2016]
Function in equine arteritis virus: the RNA-dependent RNA polymerase (RdRp) in equine arteritis virus is expressed as the C-terminal domain of nonstructural protein 9 (nsp9) [Lehmann 2016]
pH optimum in equine arteritis virus: 8 (assay at) [Lehmann 2016]
Temperature optimum in equine arteritis virus: 30 °C (assay at) [Lehmann 2016]
Cloning in equine arteritis virus: recombinant expression of C-terminally His-tagged RNA-dependent RNA polymerase (RdRp) as the C-terminal domain of nonstructural protein 9 (nsp9) in Escherichia coli strain BL21 (DE3) [Lehmann 2016]
Purification in equine arteritis virus: recombinant C-terminally His-tagged RdRp as the C-terminal domain of nonstructural protein 9 from Escherichia coli strain BL21 (DE3) by cobalt affinity chromatography and gel filtration [Lehmann 2016]
Substrates and products in Tick-borne encephalitis virus: ATP + RNAn -> diphosphate + RNAn+1 [Konkolova 2020]; CTP + RNAn -> diphosphate + RNAn+1 [Konkolova 2020]; GTP + RNAn -> diphosphate + RNAn+1 [Konkolova 2020]; UTP + RNAn -> diphosphate + RNAn+1 [Konkolova 2020]
Inhibitors (-) in Tick-borne encephalitis virus: remdesivir triphosphate (remdesivir or its derivatives have the potential to become broad-spectrum antiviral agent effective against many RNA viruses) [Konkolova 2020]
IC50 in Tick-borne encephalitis virus: 0.00101 mM for remdesivir triphosphate (pH and temperature not specified in the publication) [Konkolova 2020]
Cloning in Tick-borne encephalitis virus: expression in Escherichia coli [Konkolova 2020]
Substrates and products in rhinovirus A2: nucleoside triphosphate + RNAn -> diphosphate + RNAn+1 [Morrow 1985]
Metals and ions in rhinovirus A2: Zn2+ (0.05 mM, maximal stimulation of fourfold compared with the control) [Morrow 1985]
Inhibitors (-) in rhinovirus A2: KCl (50 mM, 90% inhibition) [Morrow 1985]
Specific activity in rhinovirus A2: 0.00196 µmol/min/mg [Morrow 1985]
Localisation in rhinovirus A2: enzyme is localized in the soluble phase of infected Hela cells [Morrow 1985]
Subunits in rhinovirus A2: x * 64000, SDS-PAGE [Morrow 1985]
Molecular weight in rhinovirus A2: 64000 Da (x * 64000, SDS-PAGE) [Morrow 1985]
pH optimum in rhinovirus A2: 7.6 [Morrow 1985]
pH range in rhinovirus A2: 7.2-8 (pH 7.2: about 60% of maximal activity, pH 8.0: about 60% of maximal activity) [Morrow 1985]
Natural substrates and products in Sapovirus: nucleoside triphosphate + RNAn -> diphosphate + RNAn+1 (key enzyme of replication) [Fullerton 2007]
Substrates and products in Sapovirus: nucleoside triphosphate + RNAn -> diphosphate + RNAn+1 (in a synthetic RNA template-dependent reaction, sapovirus 3Dpol synthesizes a double-stranded RNA or labels the template 3' terminus by terminal transferase activity. Initiation of RNA synthesis occurs de novo on heteropolymeric templates or in a primer dependent manner on polyadenylated templates) [Fullerton 2007]
Metals and ions in Sapovirus: Mg2+ (over a concentration range from 0.5 to 5 mM, sapovirus 3Dpol displays a clear preference for Mn2+ over Mg2+) [Fullerton 2007]; Mn2+ (over a concentration range from 0.5 to 5 mM, sapovirus 3Dpol displays a clear preference for Mn2+ over Mg2+) [Fullerton 2007]
Subunits in Sapovirus: x * 57000, SDS-PAGE [Fullerton 2007]
Molecular weight in Sapovirus: 57000 Da (x * 57000, SDS-PAGE) [Fullerton 2007]
Crystal structure in Sapovirus: overall structure of the sapovirus 3Dpol is determined by X-ray crystallography to 2.32 A resolution [Fullerton 2007]
Cloning in Sapovirus: fusion protein bearing a His6 tag at its C-terminus or at its N terminus is overexpressed in Escherichia coli [Fullerton 2007]
Natural substrates and products in tomato bushy stunt virus: The single-stranded RNA genomes of the plus-stranded RNA viruses serve as templates for translation of viral proteins and perform other essential functions that generally involve local RNA structures, such as RNA hairpins. Viral RNA replication also requires a long-range RNA-RNA interaction [Wu 2009]; nucleoside triphosphate + RNAn -> diphosphate + RNAn+1 (key step in the reproduction of plus-stranded RNA viruses pathogens is replication of their single-stranded RNA genomes occuring in the cytosol of host cells in association with membranes and requiring a virally-encoded RNA-dependent RNA polymerase) [Wu 2009]
Substrates and products in tomato bushy stunt virus: nucleoside triphosphate + RNAn -> diphosphate + RNAn+1 [Wu 2009]
Variants in tomato bushy stunt virus: construction of an RdRp-defective gRNA mutant [Gursinsky 2009]
Cloning in tomato bushy stunt virus: p92, in vitro translation using an extract of Nicotiana tabacum BY-2 cells, together with in vitro translated p33 formng th viral RNA replicase, overview [Gursinsky 2009]
Substrates and products in Ectropis obliqua picorna-like virus: nucleoside triphosphate + RNAn -> diphosphate + RNAn+1 (enzyme initiates RNA synthesis in a primer- and poly(A)-dependent manner in vitro; product: product is double-stranded RNA) [Lin 2010]
Metals and ions in Ectropis obliqua picorna-like virus: Mg2+ (and Mn2+, both required. Maximum activity in presence of 5.0 mM Mg2+ and 1.0-2.0 mM Mn2+) [Lin 2010]; Mn2+ (and Mg2+, both required. Maximum activity in presence of 5.0 mM Mg2+ and 1.0-2.0 mM Mn2+) [Lin 2010]
Subunits in Ectropis obliqua picorna-like virus: x * 66000, calculated, x * 68000, SDS-PAGE [Lin 2010]
Molecular weight in Ectropis obliqua picorna-like virus: 66000 Da (x * 66000, calculated, x * 68000, SDS-PAGE) [Lin 2010]; 68000 Da (x * 66000, calculated, x * 68000, SDS-PAGE) [Lin 2010]
Temperature optimum in Ectropis obliqua picorna-like virus: 30 °C [Lin 2010]
Temperature range in Ectropis obliqua picorna-like virus: 35 °C (sharp decrease in activity above) [Lin 2010]
Substrates and products in norovirus: GTP + poly(C) -> diphosphate + ? (use of poly(C) as template annealed with oligoG12 as primer) [Mastrangelo 2012]
Inhibitors (-) in norovirus: 8,8'-[carbonylbis(iminobenzene-3,1-diylcarbonylimino)]dinaphthalene-1,3,5-trisulfonic acid [Mastrangelo 2012]; suramin [Mastrangelo 2012]
IC50 in norovirus: 0.0000246 mM for suramin (wild-type, pH 7.5, 30°C) [Mastrangelo 2012]; 0.0000715 mM for 8,8'-[carbonylbis(iminobenzene-3,1-diylcarbonylimino)]dinaphthalene-1,3,5-trisulfonic acid (wild-type, pH 7.5, 30°C) [Mastrangelo 2012]; 0.00014 mM for suramin (mutant Y41A, pH 7.5, 30°C) [Mastrangelo 2012]; 0.00028 mM for 8,8'-[carbonylbis(iminobenzene-3,1-diylcarbonylimino)]dinaphthalene-1,3,5-trisulfonic acid (mutant Y41A, pH 7.5, 30°C) [Mastrangelo 2012]
Variants in norovirus: Y41A (mutation in inhibitor-binding site, about 5fold increase in IC50 values for inhibitors suramin and 8,8'-[carbonylbis(iminobenzene-3,1-diylcarbonylimino)]dinaphthalene-1,3,5-trisulfonic acid) [Mastrangelo 2012]
Crystal structure in norovirus: in-silico docking search of inhibitors. The location of inhibitors 8,8'-[carbonylbis(iminobenzene-3,1-diylcarbonylimino)]dinaphthalene-1,3,5-trisulfonic acid and Suramin inner head is stabilized by offset-tilted aromatic/aromatic interaction with residue Trp41 [Mastrangelo 2012]
Natural substrates and products in Solanum tuberosum: nucleoside triphosphate + RNAn -> diphosphate + RNAn+1 [Hunter 2016]
Function in Solanum tuberosum: evolution (the enzyme belongs to the RDR gene family, phylogenetic analysis of RDR genes present in potato and in a range of other plant species, overview) [Hunter 2016]; malfunction (StRDR1 transcript accumulation decreases in transgenic potato plants constitutively expressing a hairpin construct. These plants when challenged with three viruses, potato virus Y, potato virus X, and tobacco mosaic virus show no increase in the susceptibility of potato to these viruses. Suppression of StRDR1 gene expression does not increase in the susceptibility to the viruses) [Hunter 2016]; physiological function (cellular RNA-dependent RNA polymerases catalyze synthesis of double-stranded RNAs that can serve to initiate or amplify RNA silencing. Enzyme RDR1 contributes to basal virus resistance in several plants) [Hunter 2016]
Expression in Solanum tuberosum: up-regulated (RDR1 expression is elevated following plant treatment with defensive phytohormones, StRDR1 is salicylic acid-responsive) [Hunter 2016]
Variants in Solanum tuberosum: silencing of the transcripts of StRDR1a and StRDR1b by dsRNA hairpin transcripts, expression of silencing constructs for StRDR1 does not affect the expression of the StRDR2 or the StRDR6 genes. Gene silencing does not affect the plant susceptibility to plant viruses, potato virus Y, potato virus X, and tobacco mosaic virus [Hunter 2016]
Cloning in Solanum tuberosum: gene StRDR1, phylogenetic analysis, enzyme expression analysis by quantitative reverse transcriptase PCR [Hunter 2016]
Substrates and products in Human respiratory syncytial virus A: ATP + RNAn => diphosphate + RNAn+1 [Gordon 2020, Tchesnokov 2019]; remdesivir triphosphate + RNAn => diphosphate + RNAn 3'-remdesivir [Gordon 2020, Tchesnokov 2019]
Inhibitors (-) in Human respiratory syncytial virus A: remdesivir triphosphate (the inhibitor causes a delayed chain termination at position i+3) [Gordon 2020]; remdesivir triphosphate (the inhibitor causes a delayed chain termination at position i+5) [Tchesnokov 2019]
KM in Human respiratory syncytial virus A: 0.00001 mM for remdesivir triphosphate (pH 8, 30°C) [Gordon 2020]; 0.00003 mM for ATP (pH 8, 30°C) [Gordon 2020]; 0.00017 mM for ATP (pH 8, 30°C) [Tchesnokov 2019]; 0.0005 mM for remdesivir triphosphate (pH 8, 30°C) [Tchesnokov 2019]
Natural substrates and products in Murine respirovirus: nucleoside triphosphate + RNAn -> diphosphate + RNAn+1 (the enzyme catalyzes cap methylation of virus-specific mRNA as well as RNA synthesis) [Ogino 2005]
Substrates and products in Murine respirovirus: nucleoside triphosphate + RNAn -> diphosphate + RNAn+1 (viral ribonucleoprotein complexes and purified recombinant L protein but not P protein exhibit mRNA (guanine-7-)methyl-transferase activity. mRNA synthesis in a reconstituted transcription system using purified N protein-genomic RNA complex as a template requires both the L and P proteins. Enzymatic properties of Senda virus mRNA (guanine-7-)methyl-transferase are different to that of cellular mRNA (guanine-7-)methyl-transferase. Unlike cellular enzyme, the SeV enzyme preferentially methylates capped RNA containing the viral mRNA 5'-end sequences (GpppApGpG-). The C-terminal part (amino acid residues 1,7562,228) of the L protein catalyzes cap methylation, whereas the N-terminal half (residues 11,120) containing putative RNA polymerase subdomains does not) [Ogino 2005]
Inhibitors (-) in Murine respirovirus: Mg2+ [Ogino 2005]; Na+ [Ogino 2005]
Subunits in Murine respirovirus: RNA-dependent RNA polymerase complex, which consists of L protein (250000 Da) and P proteins (80000 Da) [Ogino 2005]
Temperature optimum in Murine respirovirus: 30 °C [Ogino 2005]
Temperature range in Murine respirovirus: 30-45 °C (30°C: optimum, 45°C: 50-80% of maximal activity) [Ogino 2005]

Enzyme: EC 2.7.7.48: RNA-directed RNA polymerase.
Protein in Pseudomonas phage phi12: 2 (Q94M06) [Ren 2013]
Names used in Pseudomonas phage phi12: RDRP [Ren 2013]; self-priming RdRp [Ren 2013]
Protein in Maize dwarf mosaic virus: Zea mays infected with [Donofrio 1986]
Protein in Gossypium hirsutum: studied in [Zhang 2008]; B3SND7 (cultivar lumian 22) [Gao 2007]
Names used in Gossypium hirsutum: GhRdRP [Zhang 2008]; RDRP [Gao 2007]; RNA-dependent RNA polymerase [Gao 2007]
Protein in Drosophila melanogaster: studied in [Lipardi 2009]
Names used in Drosophila melanogaster: D-elp1 [Lipardi 2009]; RDRP [Lipardi 2009]; RNA-dependent RNA polymerase [Lipardi 2009]
Protein in Antheraea mylitta cypovirus 4: a polyhedrosis virus [Kundu 2016]
Names used in Antheraea mylitta cypovirus 4: RDRP [Kundu 2016]
Protein in Norwalk virus: studied in [Garriga 2013, Shaik 2017]
Names used in Norwalk virus: RDRP [Garriga 2013, Shaik 2017]; RNA-dependent RNA polymerase [Shaik 2017]
Protein in Dictyostelium discoideum: Q95ZG6, Q95ZG7 [Iyer 2003]; rrpC (Q54UI6) (gene rrpC) [Wiegand 2014]
Names used in Dictyostelium discoideum: RNA-dependent RNA polymerase [Wiegand 2014]; RrpC [Wiegand 2014]
Protein in equine arteritis virus: an arterivirus [Lehmann 2016]
Names used in equine arteritis virus: RDRP [Lehmann 2016]; RNA-dependent RNA polymerase [Lehmann 2016]
Protein in Tick-borne encephalitis virus: Q01299 [Konkolova 2020]
Names used in Tick-borne encephalitis virus: NS5 [Konkolova 2020]; RDRP [Konkolova 2020]; RNA-dependent RNA polymerase [Konkolova 2020]
Protein in rhinovirus A2: studied in [Morrow 1985]
Protein in Sapovirus: studied in [Fullerton 2007]
Names used in Sapovirus: 3Dpol-like protein (the RNA-dependent RNA polymerase is associated with the 3Dpol-like protein) [Fullerton 2007]
Protein in tomato bushy stunt virus: i.e. TBSV, a tombusvirus [Wu 2009]; i.e. TBSV [Gursinsky 2009]
Names used in tomato bushy stunt virus: RDRP [Wu 2009]; RNA-dependent RNA polymerase [Wu 2009]; p92 [Gursinsky 2009]
Protein in Ectropis obliqua picorna-like virus: studied in [Lin 2010]
Names used in Ectropis obliqua picorna-like virus: RDRP [Lin 2010]
Protein in norovirus: studied in [Mastrangelo 2012]
Protein in Solanum tuberosum: LOC102603611 (M1C692) (cv. Pentland Dell, gene StRDR1 or PGSC0003DMG400023601) [Hunter 2016]
Names used in Solanum tuberosum: RDR [Hunter 2016]; RNA-dependent RNA polymerase 1 [Hunter 2016]
Protein in Human respiratory syncytial virus A: L (P28887) [Gordon 2020, Tchesnokov 2019]
Names used in Human respiratory syncytial virus A: RNA-directed RNA polymerase L [Gordon 2020, Tchesnokov 2019]
Protein in Murine respirovirus: studied in [Ogino 2005]
Names used in Murine respirovirus: RNA-dependent RNA polymerase [Ogino 2005]

References:
[Morrow 1985] Morrow, C.D.; Lubrinski, J.; Hocko, J.; Gibbons, G.F.; Dasgupta, A. Purification of a soluble template-dependent Rhinovirus RNA polymerase and its dependence on a host cell protein for viral RNA synthesis (1985), J. Virol., 53, 266-272.
[Donofrio 1986] Donofrio, J.C.; Kuchta, J.; Moore, R.; Kaczmarczyk, W. Properties of a solubilized replicase isolated from corn infected with Maize dwarf mosaic virus (1986), Can. J. Microbiol., 32, 637-644.
[Iyer 2003] Iyer, L.M.; Koonin, E.V.; Aravind, L. Evolutionary connection between the catalytic subunits of DNA-dependent RNA polymerases and eukaryotic RNA-dependent RNA polymerases and the origin of RNA polymerases (2003), BMC Struct. Biol., 3, 1-23.
[Ogino 2005] Ogino, T.; Kobayashi, M.; Iwama, M.; Mizumoto, K. Sendai virus RNA-dependent RNA polymerase L protein catalyzes cap methylation of virus-specific mRNA (2005), J. Biol. Chem., 280, 4429-4435.
[Fullerton 2007] Fullerton, S.W.; Blaschke, M.; Coutard, B.; Gebhardt, J.; Gorbalenya, A.; Canard, B.; Tucker, P.A.; Rohayem, J. Structural and functional characterization of sapovirus RNA-dependent RNA polymerase (2007), J. Virol., 81, 1858-1871.
[Zhang 2008] Zhang, C.; Meng, Q.; Gai, J.; Yu, D. Cloning and functional characterization of an O-acetylserine(thiol)lyase-encoding gene in wild soybean (Glycine soja) (2008), Mol. Biol. Rep., 35, 527-534.
[Gao 2007] Gao, Q.; Liu, Y.; Wang, M.; Zhang, J.; Gai, Y.; Zhu, C.; Guo, X. Molecular cloning and characterization of an inducible RNA-dependent RNA polymerase gene, GhRdRP, from cotton (Gossypium hirsutum L.) (2007), Mol. Biol. Rep., 36, 47-56.
[Wu 2009] Wu, B.; Pogany, J.; Na, H.; Nicholson, B.L.; Nagy, P.D.; White, K.A. A discontinuous RNA platform mediates RNA virus replication: building an integrated model for RNA-based regulation of viral processes (2009), PLoS Pathog., 5, e1000323.
[Lipardi 2009] Lipardi, C.; Paterson, B.M. Identification of an RNA-dependent RNA polymerase in Drosophila involved in RNAi and transposon suppression (2009), Proc. Natl. Acad. Sci. USA, 106, 15645-15650.
[Gursinsky 2009] Gursinsky, T.; Schulz, B.; Behrens, S.E. Replication of Tomato bushy stunt virus RNA in a plant in vitro system (2009), Virology, 390, 250-260.
[Lin 2010] Lin, M.; Ye, S.; Xiong, Y.; Cai, D.; Zhang, J.; Hu, Y. Expression and characterization of RNA-dependent RNA polymerase of Ectropis obliqua virus (2010), BMB Rep., 43, 284-290.
[Mastrangelo 2012] Mastrangelo, E.; Pezzullo, M.; Tarantino, D.; Petazzi, R.; Germani, F.; Kramer, D.; Robel, I.; Rohayem, J.; Bolognesi, M.; Milani, M. Structure-based inhibition of norovirus RNA-dependent RNA polymerases (2012), J. Mol. Biol., 419, 198-210.
[Kundu 2016] Kundu, A.; Roychowdhury, A.; Bose, M.; Das, A.K.; Ghosh, A.K. Reconstitution of the RNA-dependent RNA polymerase activity of Antheraea mylitta cypovirus in vitro using separately expressed different functional domains of the enzyme (2016), J. Gen. Virol., 97, 1709-1719.
[Garriga 2013] Garriga, D.; Ferrer-Orta, C.; Querol-Audi, J.; Oliva, B.; Verdaguer, N. Role of motif B loop in allosteric regulation of RNA-dependent RNA polymerization activity (2013), J. Mol. Biol., 425, 2279-2287.
[Wiegand 2014] Wiegand, S.; Meier, D.; Seehafer, C.; Malicki, M.; Hofmann, P.; Schmith, A.; Winckler, T.; Foeldesi, B.; Boesler, B.; Nellen, W.; Reimegard, J.; Kaeller, M.; Haellman, J.; Emanuelsson, O.; Avesson, L.; Soederbom, F.; Hammann, C. The Dictyostelium discoideum RNA-dependent RNA polymerase RrpC silences the centromeric retrotransposon DIRS-1 post-transcriptionally and is required for the spreading of RNA silencing signals (2014), Nucleic Acids Res., 42, 3330-3345.
[Ren 2013] Ren, Z.; C Franklin, M.; Ghose, R. Structure of the RNA-directed RNA polymerase from the cystovirus phi12 (2013), Proteins, 81, 1479-1484.
[Hunter 2016] Hunter, L.J.; Brockington, S.F.; Murphy, A.M.; Pate, A.E.; Gruden, K.; MacFarlane, S.A.; Palukaitis, P.; Carr, J.P. RNA-dependent RNA polymerase 1 in potato (Solanum tuberosum) and its relationship to other plant RNA-dependent RNA polymerases (2016), Sci. Rep., 6, 23082.
[Lehmann 2016] Lehmann, K.C.; Gorbalenya, A.E.; Snijder, E.J.; Posthuma, C.C. Arterivirus RNA-dependent RNA polymerase: vital enzymatic activity remains elusive (2016), Virology, 487, 68-74.
[Gordon 2020] Gordon,C.J.; Tchesnokov,E.P.; Woolner, E.; Perry, J.K.; Feng,J.Y.; Porter, D.P.; Götte, M. Remdesivir is a direct-acting antiviral that inhibits RNA-dependent RNA polymerase from severe acute respiratory syndrome coronavirus 2 with high potency (2020), J. Biol. Chem., 295, 6785-6797 .
[Tchesnokov 2019] Tchesnokov, E.P.; Feng, J.Y.; Porter,D.P.; Götte, D. Mechanism of inhibition of Ebola virus RNA-dependent RNA polymerase by remdesivir (2019), Viruses, 11, 326 .
[Konkolova 2020] Konkolova, E.; Dejmek, M.; Hrebabecky, H.; Sala, M.; Boeserle, J.; Nencka, R.; Boura, E. Remdesivir triphosphate can efficiently inhibit the RNA-dependent RNA polymerase from various flaviviruses (2020), Antiviral Res., 182, 104899 .
[Shaik 2017] Shaik, M.M.; Bhattacharjee, N.; Feliks, M.; Ng, K.K.; Field, M.J. Norovirus RNA-dependent RNA polymerase A computational study of metal-binding preferences (2017), Proteins, 85, 1435-1445 .